# Acyl-CoA dehydrogenase family member 9, mitochondrial (gene ACAD9, UniProt Q9H845, HMDBP05275, locus 3q21.3); also called ACAD-9

Organism: Homo sapiens
EC: 1.3.8.7, 1.3.8.8
Location: Mitochondrion (Potential)
General function: Involved in acyl-CoA dehydrogenase activity
Specific function: Has a dehydrogenase activity on palmitoyl-CoA (C16:0) and stearoyl-CoA (C18:0). It is three times more active on palmitoyl-CoA then on stearoyl-CoA. Has little activity on octanoyl-CoA (C8:0), butyryl-CoA (C4:0) or isovaleryl-CoA (5:0)
Domains: Acyl-CoA_dh_1 (PF00441), Acyl-CoA_dh_M (PF02770), Acyl-CoA_dh_N (PF02771)

## Associated metabolites
FAD; Stearoyl-CoA; Palmityl-CoA; Heptadecanoyl CoA; Eicosanoyl-CoA; Acetyl-CoA; Propionyl-CoA; Butyryl-CoA; Pentanoyl-CoA; Heptanoyl-CoA; Octanoyl-CoA; Nonanoyl-CoA; Decanoyl-CoA (n-C10:0CoA); Undecanoyl-CoA; Lauroyl-CoA; Tetracosanoyl-CoA; Crotonoyl-CoA; Glutaconyl-CoA; trans-2-Hexenoyl-CoA; (2E)-Octenoyl-CoA; (2E)-Decenoyl-CoA; (2E)-Tetradecenoyl-CoA; 3Z-dodecenoyl-CoA; (2E)-Dodecenoyl-CoA; Isobutyryl-CoA; 2-Methylhexanoyl-CoA; Isovaleryl-CoA; Pristanoyl-CoA; 2-Methylbutyryl-CoA; Acrylyl-CoA; (2E)-Hexadecenoyl-CoA; trans-Octadec-2-enoyl-CoA; Hexanoyl-CoA

## Gene Ontology
Function: catalytic activity; adenyl nucleotide binding; oxidoreductase activity; fad or fadh2 binding; oxidoreductase activity, acting on the ch-ch group of donors; acyl-coa dehydrogenase activity; purine nucleoside binding; nucleoside binding; binding
Process: metabolic process; oxidation reduction

## References
PMID 14702039, PMID 15489334, PMID 19608861, PMID 12359260, PMID 17564966